RHEA:38739: 1-(9Z-octadecenoyl)-sn-glycerol + 1,2-di-(9Z-octadecenoyl)-sn-glycero-3-phosphocholine = 1,3-di-(9Z-octadecenoyl)-glycerol + (9Z-octadecenoyl)-sn-glycero-3-phosphocholine

Participants:
- 1-(9Z-octadecenoyl)-sn-glycerol [1-oleoyl-sn-glycerol]: CHEBI:75757; formula C21H40O4, charge 0; SMILES CCCCCCCC/C=C\CCCCCCCC(=O)OC[C@@H](O)CO
- 1,2-di-(9Z-octadecenoyl)-sn-glycero-3-phosphocholine [1,2-dioleoyl-sn-glycero-3-phosphocholine]: CHEBI:74669; formula C44H84NO8P, charge 0; SMILES CCCCCCCC/C=C\CCCCCCCC(=O)OC[C@H](COP(=O)([O-])OCC[N+](C)(C)C)OC(=O)CCCCCCC/C=C\CCCCCCCC
- 1,3-di-(9Z-octadecenoyl)-glycerol [1,3-dioleoylglycerol]: CHEBI:75735; formula C39H72O5, charge 0; SMILES CCCCCCCC/C=C\CCCCCCCC(=O)OCC(O)COC(=O)CCCCCCC/C=C\CCCCCCCC
- (9Z-octadecenoyl)-sn-glycero-3-phosphocholine [oleoyl-sn-glycero-3-phosphocholine]: CHEBI:76083; formula C26H52NO7P, charge 0; SMILES *OC[C@H](COP(=O)([O-])OCC[N+](C)(C)C)O*
Reaction SMILES (left to right): CCCCCCCC/C=C\CCCCCCCC(=O)OC[C@@H](O)CO.CCCCCCCC/C=C\CCCCCCCC(=O)OC[C@H](COP(=O)([O-])OCC[N+](C)(C)C)OC(=O)CCCCCCC/C=C\CCCCCCCC>>CCCCCCCC/C=C\CCCCCCCC(=O)OCC(O)COC(=O)CCCCCCC/C=C\CCCCCCCC.*OC[C@]([H])(COP(=O)([O-])OCC[N+](C)(C)C)O*
Status: approved, chemically balanced.

Enzymes curated in Swiss-Prot (5 proteins, 5 organisms):
- Mus musculus (Mouse): Pla2g15, Lysosomal phospholipase A and acyltransferase (Q8VEB4; physiological direction left-to-right; experimental; PMID:17626977)
- Bos taurus (Bovine): PLA2G15, Lysosomal phospholipase A and acyltransferase (Q8WMP9; physiological direction left-to-right; by similarity)
- Canis lupus familiaris (Dog) (Canis familiaris): PLA2G15, Lysosomal phospholipase A and acyltransferase (Q6XPZ3; physiological direction left-to-right; by similarity)
- Homo sapiens (Human): PLA2G15, Lysosomal phospholipase A and acyltransferase (Q8NCC3; physiological direction left-to-right; by similarity)
- Rattus norvegicus (Rat): Pla2g15, Lysosomal phospholipase A and acyltransferase (Q675A5; physiological direction left-to-right; by similarity)

Literature: PMID:17626977
